# C2b-C2c:*-C4a:C1a+C2b-C1a+C2b
KEGG reaction class RC01485 (atom-type changes at the reaction centre, the different atoms and the matched atoms)

[Substrate-product pairs]
2-Hydroxy-5-methyl-cis,cis-muconic semialdehyde / 2-Hydroxy-cis-hex-2,4-dienoate

[Reactions]
2-Hydroxy-5-methyl-cis,cis-muconic semialdehyde + H2O <=> Formate + 2-Hydroxy-cis-hex-2,4-dienoate (R05865)

[Pathways]
Xylene degradation (rn00622)
Metabolic pathways (rn01100)
Microbial metabolism in diverse environments (rn01120)
Degradation of aromatic compounds (rn01220)

[Orthologs]
2-hydroxymuconate-semialdehyde hydrolase [EC:3.7.1.9] (K10216)
